PLD3 (Homo sapiens): relations recorded in Comparative Toxicogenomics Database
Pathway Commons computed the links between genes from records about chemicals. Many just mean that two genes share a chemical or a treatment in the cited papers.

PLD3 has its expression controlled by INS [PMID 28628672]; NAT10 [PMID 35877022]; NOG [PMID 27188386].
PLD3 is affected by 2,2',4,4'-Tetrabromodiphenyl ether [PMID 31675489]; 2,3,7,8-tetrachlorodibenzodioxine [PMID 19684285, 21215274, 33387578]; 2,4,6-tribromophenol [PMID 31675489]; 2,4-dibromophenyl 2,4,6-tribromophenyl ether [PMID 31675489]; 3-isobutyl-1-methyl-7H-xanthine [PMID 28628672]; Arsenic Trioxide [PMID 22521957]; Bisphenol B [PMID 34186270]; CGP 52608 [PMID 28238834]; N(alpha)-methyl-L-tryptophan [PMID 31054353]; all-trans-retinoic acid [PMID 16054129, 33167477]; benzo[a]pyrene [PMID 20106945, 27901495]; bisphenol A [PMID 25181051, 29275510, 31675489]; bisphenol F [PMID 28628672, 34186270]; cisplatin [PMID 27392435]; cycloheximide [PMID 19684285]; cytarabine [PMID 21198554]; decabromodiphenyl ether [PMID 31675489]; dexamethasone [PMID 25047013, 28628672]; dopamine [PMID 24675778]; dorsomorphin [PMID 27188386]; doxorubicin [PMID 29803840]; ethyl methanesulfonate [PMID 23649840]; gold molecular entity [PMID 34973136]; indometacin [PMID 28628672]; ivermectin [PMID 32959892].
PLD3 is affected by menadione [PMID 20044591]; nickel sulfate [PMID 18651567]; paracetamol [PMID 22230336, 26690555, 33387578]; phenylmercury acetate [PMID 26272509, 27188386]; potassium dichromate [PMID 23718831]; quercetin [PMID 21632981]; sunitinib [PMID 31533062]; theophylline [PMID 16083514]; trichostatin A [PMID 28542535]; valproic acid [PMID 15901671, 21427059, 27188386].
PLD3 is in a complex with RORA.